Biotin biosynthesis in Ruthia magnifica subsp. Calyptogena magnifica

Class: Cofactor biosynthesis

Sub-pathway: biotin from 7,8-diaminononanoate
Step 1 of 2: ATP-dependent dethiobiotin synthetase BioD, gene bioD (Rmag_0007), UniProt A1AV54, EC 6.3.3.3
  (7R,8S)-7,8-diammoniononanoate + CO2 + ATP = (4R,5S)-dethiobiotin + ADP + phosphate + 3 H(+) [RHEA:15805]
  Cofactors: Mg(2+)
  Location: Cytoplasm
  Function: Catalyzes a mechanistically unusual reaction, the ATP-dependent insertion of CO2 between the N7 and N8 nitrogen atoms of 7,8-diaminopelargonic acid (DAPA, also called 7,8-diammoniononanoate) to form a ureido ring.
  Evidence for the pathway: by sequence model
Step 2 of 2: Biotin synthase, gene bioB (Rmag_0499), UniProt A1AWE7, EC 2.8.1.6
  (4R,5S)-dethiobiotin + (sulfur carrier)-SH + 2 reduced [2Fe-2S]-[ferredoxin] + 2 S-adenosyl-L-methionine = (sulfur carrier)-H + biotin + 2 5'-deoxyadenosine + 2 L-methionine + 2 oxidized [2Fe-2S]-[ferredoxin] [RHEA:22060]
  Cofactors: [4Fe-4S] cluster, [2Fe-2S] cluster
  Function: Catalyzes the conversion of dethiobiotin (DTB) to biotin by the insertion of a sulfur atom into dethiobiotin via a radical-based mechanism.
  Evidence for the pathway: by sequence model
